norkurarinol
Homo sapiens, Comparative Toxicogenomics Database, MeSH C572712

Interactions in context:
- ERCC6 protein affects the susceptibility to norkurarinol (PMID 22280988)
- XPC protein affects the susceptibility to norkurarinol (PMID 22280988)
